Relations of Homo sapiens GLUD1 in HumanCyc, through Pathway Commons
The pairs below are inferred automatically from reactions and complexes. Any citations are for those, not for the pair itself.

GLUD1 catalyses a step that follows the step catalysed by IDH3A [PMID 429360, 753382, 4336621, 10601238, 11903050, 12054821 and 6 more]; IDH3B [PMID 429360, 753382, 4336621, 10601238, 11903050, 12054821 and 6 more]; IDH3G [PMID 429360, 753382, 4336621, 10601238, 11903050, 12054821 and 6 more].
GLUD1 catalyses a step that precedes the step catalysed by ALDH18A1 [PMID 429360, 753382, 10037775, 11092761, 11903050, 12054821].